Regulon: RbsR1 regulon
Species: Bifidobacterium dentium Bd1
Database: RegPrecise 3
Biological process: Ribose utilization
Effector: Ribose
Regulator family: LacI
Regulator locus tag: BDP_0171
Regulog: RbsR1 - Bifidobacteriaceae
Regulator type: Transcription factor
Size: 5 genes in 2 operons
Method: comparative genomics reconstruction; positions are relative to the first gene's start codon

Regulated operons:
Operon rbsA-rbsC-rbsB-rbsD
  Site: GTGCGGTAACGTTGCCGCAC at -41 (score 6.9)
  rbsA (BDP_0172): Ribose ABC transport system, ATP-binding protein RbsA (TC 3.A.1.2.1)
  rbsC (BDP_0173): Ribose ABC transport system, permease protein RbsC (TC 3.A.1.2.1)
  rbsB (BDP_0174): Ribose ABC transport system, periplasmic ribose-binding protein RbsB (TC 3.A.1.2.1)
  rbsD (BDP_0175): D-ribose pyranase (D-ribose mutarotase) (EC 5.5.1.n1)
Operon rbsR1
  Sites: TTGTGGTAACGTTACCGCAT at -232 (score 6.6); ATGAGGTAACGTTACCGCAT at -187 (score 7)
  rbsR1 (BDP_0171): Transcriptional repressor of ribose utilization, LacI family
